One subsystem of iECDH10B_1368, a genome-scale metabolic model of Escherichia coli str. K-12 substr. DH10B: 22 reactions and 32 genes.

1. Enolase, EC 4.2.1.11
   D-Glycerate 2-phosphate <-> H2O + Phosphoenolpyruvate  (cytosol)
   Genes: eno
   Rhea 10166, 10165; KEGG R00658; MetaNetX MNXR97932

2. Pyruvate kinase, EC 2.7.1.40
   ADP + H+ + Phosphoenolpyruvate -> ATP + Pyruvate  (cytosol)
   Genes: pykA or pykF
   Rhea 18160, 18159; KEGG R00200; MetaNetX MNXR103371

3. Pyruvate dehydrogenase, EC 1.8.1.4, 1.2.1.51, 1.2.4.1, 2.3.1.12
   CoA + NAD+ + Pyruvate -> Acetyl-CoA + CO2 + NADH  (cytosol)
   Genes: aceE and aceF and lpd
   Rhea 28043, 28045; KEGG R00209; MetaNetX MNXR102425

4. Phosphoenolpyruvate synthase, EC 2.7.9.2
   ATP + H2O + Pyruvate -> AMP + 2 H+ + Phosphoenolpyruvate + Phosphate  (cytosol)
   Genes: pps
   Rhea 11364, 11367; KEGG R00199; MetaNetX MNXR103140

5. Glucose-1-phosphatase, EC 3.1.3.10
   D-Glucose 1-phosphate + H2O -> D-Glucose + Phosphate  (periplasm)
   Genes: agp
   Rhea 19933, 19936; KEGG R00304; MetaNetX MNXR99844

6. Phosphoglycerate mutase, EC 5.4.2.1, 5.4.2.11, 5.4.2.12
   D-Glycerate 2-phosphate <-> 3-Phospho-D-glycerate  (cytosol)
   Genes: gpmI or ytjC or gpmA
   Rhea 15902, 15903; KEGG R01518; MetaNetX MNXR102547

7. Phosphoglycerate kinase, EC 2.7.2.3
   3-Phospho-D-glycerate + ATP <-> 3-Phospho-D-glyceroyl phosphate + ADP  (cytosol)
   Genes: pgk
   Rhea 14801, 14804; KEGG R01512; MetaNetX MNXR102538

8. Glyceraldehyde-3-phosphate dehydrogenase, EC 1.2.1.12, 1.2.1.59
   Glyceraldehyde 3-phosphate + NAD+ + Phosphate <-> 3-Phospho-D-glyceroyl phosphate + H+ + NADH  (cytosol)
   Genes: gapA
   Rhea 10303, 10300; KEGG R01061; MetaNetX MNXR100040

9. Fructose-bisphosphate aldolase, EC 4.1.2.13
   D-Fructose 1,6-bisphosphate <-> Dihydroxyacetone phosphate + Glyceraldehyde 3-phosphate  (cytosol)
   Genes: fbaB or ydjI or fbaA
   Rhea 14729, 14732; KEGG R01068; MetaNetX MNXR99459

10. Triose-phosphate isomerase, EC 5.3.1.1
   Dihydroxyacetone phosphate <-> Glyceraldehyde 3-phosphate  (cytosol)
   Genes: tpiA
   Rhea 18587, 18588; KEGG R01015; MetaNetX MNXR104918

11. Fructose 6-phosphate aldolase, EC 4.1.2
   D-Fructose 6-phosphate <-> Dihydroxyacetone + Glyceraldehyde 3-phosphate  (cytosol)
   Genes: fsaA or fsaB
   Rhea 28002, 28003; MetaNetX MNXR99075

12. Fructose-bisphosphatase, EC 3.1.3.11
   D-Fructose 1,6-bisphosphate + H2O -> D-Fructose 6-phosphate + Phosphate  (cytosol)
   Genes: glpX or fbp or yggF
   Rhea 11067, 11065; MetaNetX MNXR99465

13. Phosphofructokinase, EC 2.7.1.11
   ATP + D-Fructose 6-phosphate -> ADP + D-Fructose 1,6-bisphosphate + H+  (cytosol)
   Genes: pfkA or pfkB
   Rhea 16111, 16109; MetaNetX MNXR102507

14. Glucose-6-phosphate isomerase, EC 5.3.1.9
   D-Glucose 6-phosphate <-> D-Fructose 6-phosphate  (cytosol)
   Genes: pgi
   MetaNetX MNXR102535

15. Glucose-6-phosphate phosphatase, EC 3.1.3.9, 3.1.3.58
   D-Glucose 6-phosphate + H2O -> D-Glucose + Phosphate  (cytosol)
   Genes: ybiV
   Rhea 16691, 16689; KEGG R00303; MetaNetX MNXR99912

16. Hexokinase (D-glucose:ATP), EC 2.7.1.1, 2.7.1.2
   ATP + D-Glucose -> ADP + D-Glucose 6-phosphate + H+  (cytosol)
   Genes: glk
   Rhea 17827, 17828; KEGG R00299; MetaNetX MNXR100612

17. 1,4-alpha-glucan branching enzyme (glycogen -> bglycogen), EC 2.4.1.18
   Glycogen -> Branching glycogen  (cytosol)
   Genes: glgB
   MetaNetX MNXR100155

18. Glycogen phosphorylase, EC 2.4.1.1
   Branching glycogen + Phosphate -> D-Glucose 1-phosphate  (cytosol)
   Genes: malP
   MetaNetX MNXR100215

19. Glucose-1-phosphate adenylyltransferase, EC 2.7.7.27
   ATP + D-Glucose 1-phosphate + H+ -> ADPglucose + Diphosphate  (cytosol)
   Genes: glgC
   Rhea 12122, 12121; KEGG R00948; MetaNetX MNXR100243

20. Glycogen synthase (ADPGlc), EC 2.4.1.21
   ADPglucose -> ADP + Glycogen + H+  (cytosol)
   Genes: glgA
   MetaNetX MNXR100223

21. Glycogen phosphorylase
   Glycogen + Phosphate -> D-Glucose 1-phosphate  (cytosol)
   Genes: malP
   MetaNetX MNXR100214

22. Glycogen debranching enzyme (bglycogen -> glycogen), EC 2.4.1.18
   Branching glycogen -> Glycogen  (cytosol)
   Genes: glgX
   MetaNetX MNXR100155

Genes: eno, fbaB, ydjI, fbaA, glpX, fbp, yggF, fsaA, fsaB, ybiV, agp, gapA, glgB, malP, glgA, glgX, glgC, glk, pfkA, pfkB, pgi, pgk, gpmI, ytjC, gpmA, aceE, aceF, lpd, pps, pykA, pykF, tpiA

Subsystem: Glycolysis/Gluconeogenesis